Schematic overview on a striatal medium spiny neuron synapse
Postsynaptic movement disorders: clinical phenotypes, genotypes, and disease mechanisms. Lucia Abela, et al. J Inherit Metab Dis. 2018;41(6):1077-1091. PMC6326993, F2

Schematic overview on a striatal medium spiny neuron synapse. Dopaminergic signaling in striatal medium spiny neurons is mediated by the cAMP signaling pathway. Activation of D1-type dopamine receptors leads to activation of adenylyl cyclase 5 and subsequent increase in cAMP levels, while activation of D2-type dopamine receptors results in inhibition of adenylyl cyclase 5 and reduced levels of cAMP. cAMP in turn modulates activity of the protein kinase A, which phosphorylates further downstream effectors including DARP-32 and CREB. Arrows indicate mutations in genes involved in postsynaptic dopaminergic signaling in striatal medium spiny neurons

Text mining of the figure suggests these Homo sapiens genes: TH, ADCY5, GNAL, GNAO1, PDE10A
